Pathway: pyridoxal 5'-phosphate salvage
Organism: Bombyx mori (Silk moth)

Class: Cofactor metabolism

Sub-pathway: pyridoxal 5'-phosphate from pyridoxal
Step 1 of 1: Pyridoxal kinase, gene Pdxk, UniProt Q1PCB1, EC 2.7.1.35
  pyridoxal + ATP => pyridoxal 5'-phosphate + ADP + H(+) [RHEA:10224] PMID:17707212, PMID:22079857
  pyridoxamine + ATP => pyridoxamine 5'-phosphate + ADP + H(+) [RHEA:25104]
  pyridoxine + ATP => pyridoxine 5'-phosphate + ADP + H(+) [RHEA:25108]
  Cofactors: Mg(2+), Zn(2+)
  Regulation: Activity is stimulated by Mg(2+). Activated by K(+) in the presence of triethanolamine (pH 7.3).
  Location: Cytoplasm, cytosol
  Function: Catalyzes the phosphorylation of the dietary vitamin B6 vitamers pyridoxal (PL), pyridoxine (PN) and pyridoxamine (PM) to form pyridoxal 5'-phosphate (PLP), pyridoxine 5'-phosphate (PNP) and pyridoxamine 5'-phosphate (PMP), respectively (By similarity) (PubMed:17707212, PubMed:22079857, Ref.3). PLP is the active form of vitamin B6, and acts as a cofactor for over 140 different enzymatic reactions (Probable).
  Evidence for the pathway: by similarity

Sub-pathway: pyridoxamine 5'-phosphate from pyridoxamine
Step 1 of 1: Pyridoxal kinase, gene Pdxk, UniProt Q1PCB1, EC 2.7.1.35
  pyridoxal + ATP => pyridoxal 5'-phosphate + ADP + H(+) [RHEA:10224] PMID:17707212, PMID:22079857
  pyridoxamine + ATP => pyridoxamine 5'-phosphate + ADP + H(+) [RHEA:25104]
  pyridoxine + ATP => pyridoxine 5'-phosphate + ADP + H(+) [RHEA:25108]
  Cofactors: Mg(2+), Zn(2+)
  Regulation: Activity is stimulated by Mg(2+). Activated by K(+) in the presence of triethanolamine (pH 7.3).
  Location: Cytoplasm, cytosol
  Evidence for the pathway: by similarity

Sub-pathway: pyridoxal 5'-phosphate from pyridoxamine 5'-phosphate
Step 1 of 1: Pyridoxine/pyridoxamine 5'-phosphate oxidase, gene PNPO, UniProt Q1PCB0, EC 1.4.3.5
  pyridoxamine 5'-phosphate + O2 + H2O => pyridoxal 5'-phosphate + H2O2 + NH4(+) [RHEA:15817] PMID:19523068
  pyridoxine 5'-phosphate + O2 => pyridoxal 5'-phosphate + H2O2 [RHEA:15149] PMID:19523068
  Cofactors: FMN
  Function: Catalyzes the oxidation of either pyridoxine 5'-phosphate (PNP) or pyridoxamine 5'-phosphate (PMP) into pyridoxal 5'-phosphate (PLP).
  Evidence for the pathway: curator inference (PMID:19523068)

Sub-pathway: pyridoxine 5'-phosphate from pyridoxine
Step 1 of 1: Pyridoxal kinase, gene Pdxk, UniProt Q1PCB1, EC 2.7.1.35
  pyridoxal + ATP => pyridoxal 5'-phosphate + ADP + H(+) [RHEA:10224] PMID:17707212, PMID:22079857
  pyridoxamine + ATP => pyridoxamine 5'-phosphate + ADP + H(+) [RHEA:25104]
  pyridoxine + ATP => pyridoxine 5'-phosphate + ADP + H(+) [RHEA:25108]
  Cofactors: Mg(2+), Zn(2+)
  Regulation: Activity is stimulated by Mg(2+). Activated by K(+) in the presence of triethanolamine (pH 7.3).
  Location: Cytoplasm, cytosol
  Function: Catalyzes the phosphorylation of the dietary vitamin B6 vitamers pyridoxal (PL), pyridoxine (PN) and pyridoxamine (PM) to form pyridoxal 5'-phosphate (PLP), pyridoxine 5'-phosphate (PNP) and pyridoxamine 5'-phosphate (PMP), respectively (By similarity) (PubMed:17707212, PubMed:22079857, Ref.3). PLP is the active form of vitamin B6, and acts as a cofactor for over 140 different enzymatic reactions (Probable).
  Evidence for the pathway: by similarity

Sub-pathway: pyridoxal 5'-phosphate from pyridoxine 5'-phosphate
Step 1 of 1: Pyridoxine/pyridoxamine 5'-phosphate oxidase, gene PNPO, UniProt Q1PCB0, EC 1.4.3.5
  pyridoxamine 5'-phosphate + O2 + H2O => pyridoxal 5'-phosphate + H2O2 + NH4(+) [RHEA:15817] PMID:19523068
  pyridoxine 5'-phosphate + O2 => pyridoxal 5'-phosphate + H2O2 [RHEA:15149] PMID:19523068
  Cofactors: FMN
  Evidence for the pathway: curator inference (PMID:19523068)
